Relations of Homo sapiens ASPG in HumanCyc, through Pathway Commons
These relations were computed from reaction records, so a cited paper may support only one of the underlying steps.

ASPG catalyses a step that follows the step catalysed by ASNS [PMID 2564390, 24657844, 28542249]; LPCAT1 [PMID 28542249]; LPCAT2 [PMID 28542249]; SLC38A5 [PMID 28542249].
ASPG catalyses a step that precedes the step catalysed by ACSS1 [PMID 28542249]; ACSS2 [PMID 10843999, 28542249]; ACSS3 [PMID 28542249]; ADSS1 [PMID 1592113, 15786719, 24657844, 28542249]; ADSS2 [PMID 1592113, 2004783, 15786719, 24657844, 28542249]; ASNS [PMID 2564390, 24657844, 28542249]; ASPDH [PMID 28542249]; ASS1 [PMID 518841, 6766737, 17496144, 18263583, 18323623, 19006241 and 2 more]; CAD [PMID 19472, 2995985, 4684686, 8619816, 24657844, 28542249]; CPS1 [PMID 6249820, 7248316, 28542249]; DARS1 [PMID 8449960, 24657844, 28542249]; DARS2 [PMID 28542249]; GLUL [PMID 8551033, 9359847, 28542249]; GMPR [PMID 28542249]; GMPR2 [PMID 28542249]; GNPDA1 [PMID 28542249]; GNPDA2 [PMID 28542249]; LPCAT1 [PMID 28542249]; LPCAT2 [PMID 28542249]; PAICS [PMID 2183217, 2253271, 17224163, 18388293, 24657844, 28542249].
ASPG controls consumption of 2-acetyl-1-alkyl-sn-glycero-3-phosphocholine [PMID 28542249].
ASPG controls production of 1-alkyl-sn-glycero-3-phosphocholine [PMID 28542249]; acetate [PMID 28542249].